# hsa-miR-137-5p
Organism: Homo sapiens
Identifier: MIMAT0037310

Regulation collected from pathway and interaction resources:
- EZH2 (Histone-lysine N-methyltransferase EZH2) regulates transcription of hsa-miR-137-5p [TransmiR; PMID 20368621]
- FOXD3 (Forkhead box protein D3) induces transcription of hsa-miR-137-5p [TransmiR; PMID 24970808]
- MECP2 (Methyl-CpG-binding protein 2) regulates transcription of hsa-miR-137-5p [TransmiR; PMID 20368621]
- NR2E1 (Nuclear receptor subfamily 2 group E member 1) represses transcription of hsa-miR-137-5p [TransmiR; PMID 26965827]
- REST (RE1-silencing transcription factor) regulates transcription of hsa-miR-137-5p [TransmiR; PMID 25154622]
- SNAI2 (Zinc finger protein SNAI2) induces transcription of hsa-miR-137-5p [TransmiR; PMID 28610956]
- SOX2 (Transcription factor SOX-2) regulates transcription of hsa-miR-137-5p [TransmiR; PMID 20368621]
- YY1 (Transcriptional repressor protein YY1) induces transcription of hsa-miR-137-5p [TransmiR; PMID 25434007]